One subsystem of Recon3D flux-consistent model, a genome-scale metabolic model of Homo sapiens, version 3.01: 133 reactions and 127 genes.

reaction | equation | compartment | EC | gene rule | PMID
Lactosylceramide 4-Alpha-Galactosyltransferase | Galactosyl Glucosyl Ceramide + Uridine-5'-Diphosphate-D-Galactose → H+ + Trihexosyl Ceramide + Uridine Diphosphate | cytosol | 2.4.1.228 | A4GALT | 10748143
Arylsulfatase A | H2O + Sulfatide Galactocerebroside → H+ + D-Galactosyl-N-Acylsphingosine + Sulfate | lysosome | 3.1.6.8 | ARSA | 2562955
Galactocerebrosidase | H2O + D-Galactosyl-N-Acylsphingosine → N-Acylsphingosine + D-Galactose | lysosome | 3.2.1.46 | GALC | 7601472
N-Acylsphingosine Amidohydrolase | H2O + N-Acylsphingosine → R Total + Sphingosine | lysosome | 3.5.1.23 | ASAH1 or ASAH1 | 8955159
UDP-GlcNac:Betagal Beta-1, 3-N-Acetylglucosaminyltransferase 3, Golgi Apparatus | Uridine-5'-Diphosphate-D-Galactose + D-Glucosyl-N-Acylsphingosine → H+ + Galactosyl Glucosyl Ceramide + Uridine Diphosphate | Golgi apparatus | - | B3GNT3 | -
Lactosylceramide 4-Alpha-Galactosyltransferase | Galactosyl Glucosyl Ceramide + Uridine-5'-Diphosphate-D-Galactose → H+ + Trihexosyl Ceramide + Uridine Diphosphate | Golgi apparatus | 2.4.1.228 | A4GALT | 10747952, 10748143
Beta-1, 3-Galactosyltransferase 3 | Trihexosyl Ceramide + Uridine-5'-Diphosphate-N-Acetyl-D-Galactosamine → H+ + Uridine Diphosphate + Globoside | Golgi apparatus | 2.4.1.79 | B3GALNT1 or B3GALNT1 or B3GALNT1 or B3GALNT1 | -
Beta-1, 3-Galactosyltransferase 5 | Uridine-5'-Diphosphate-D-Galactose + Globoside → H+ + Uridine Diphosphate + Galactosylgloboside | Golgi apparatus | 2.4.1.62 | B3GALT5 or B3GALT5 or B3GALT5 or B3GALT5 or B3GALT5 | -
UDP-GlcNac:Betagal Beta-1, 3-N-Acetylglucosaminyltransferase 3, Golgi Apparatus | Uridine-5'-Diphosphate-N-Acetyl-Alpha-D-Glucosamine + Galactosylgloboside → H+ + Uridine Diphosphate + GlcNac-Gal Globoside | Golgi apparatus | - | B3GNT3 | -
UDP-GlcNac:Betagal Beta-1, 3-N-Acetylglucosaminyltransferase 3, Golgi Apparatus | Uridine-5'-Diphosphate-D-Galactose + GlcNac-Gal Globoside → H+ + Uridine Diphosphate + Gal-GlcNac-Gal Globoside | Golgi apparatus | - | B3GNT3 | -
Galactoside 2-Alpha-L-Fucosyltransferase 1 | Galactosylgloboside + Guanosine-5'-Diphosphate-L-Fucose → H+ + GDP + Fucosyl Galactosylgloboside | Golgi apparatus | 2.4.1.69 | FUT1 | -
Beta-Galactoside Alpha-2, 3-Sialyltransferase, Golgi Apparatus | Galactosylgloboside + Cytidine-5'-Monophosphate-N-Acetyl-Beta-Neuraminate → H+ + Cytidine 5'-Monophosphate + Sialyl Galactosylgloboside | Golgi apparatus | 2.4.99.4 | ST3GAL2 | 9266697
Alpha-N-Acetylgalactosaminide Alpha-2, 6-Sialyltransferase 2 | Cytidine-5'-Monophosphate-N-Acetyl-Beta-Neuraminate + Sialyl Galactosylgloboside → H+ + Sialyl-(1,3)-Sialyl-(2,6)-Galactosylgloboside + Cytidine 5'-Monophosphate | Golgi apparatus | 2.4.99.7 | ST6GALNAC2 | -
Alpha-N-Acetylgalactosaminide Alpha-2, 6-Sialyltransferase 2 | Cytidine-5'-Monophosphate-N-Acetyl-Beta-Neuraminate + Sialyl Galactosylgloboside → H+ + Salyl-(2,3)-Sialyl-(2,6)-Galactosylgloboside + Cytidine 5'-Monophosphate | Golgi apparatus | 2.4.99.7 | ST6GALNAC2 | -
Beta-Galactoside Alpha-2, 3-Sialyltransferase | Cytidine-5'-Monophosphate-N-Acetyl-Beta-Neuraminate + Sialyl Galactosylgloboside → H+ + Disialyl-Galactosylgloboside + Cytidine 5'-Monophosphate | Golgi apparatus | 2.4.99.8 | ST8SIA1 | 9199191
UDP-GlcNac:Betagal Beta-1, 3-N-Acetylglucosaminyltransferase 3, Golgi Apparatus | N-Acetyl-D-Galactosamine + Globoside → Beta-GalNac-Globoside + H2O | Golgi apparatus | - | B3GNT3 | -
Globoside Alpha-1, 3-N-Acetylgalactosaminyltransferase 1 | Uridine-5'-Diphosphate-N-Acetyl-D-Galactosamine + Globoside → H+ + Uridine Diphosphate + Alpha-GalNac-Globoside | Golgi apparatus | 2.4.1.88 | GBGT1 | 10506200
UDP-GlcNac:Betagal Beta-1, 3-N-Acetylglucosaminyltransferase 3, Golgi Apparatus | Uridine-5'-Diphosphate-D-Galactose + Trihexosyl Ceramide → H+ + Uridine Diphosphate + Gal-Gal-Gal-Glc-Cer | Golgi apparatus | - | B3GNT3 | -
UDP-GlcNac:Betagal Beta-1, 3-N-Acetylglucosaminyltransferase 3, Golgi Apparatus | Uridine-5'-Diphosphate-D-Galactose + Gal-Gal-Gal-Glc-Cer → H+ + Uridine Diphosphate + Gal-Gal-Gal-Gal-Glc-Cer | Golgi apparatus | - | B3GNT3 | -
UDP-GlcNac:Betagal Beta-1, 3-N-Acetylglucosaminyltransferase 3, Golgi Apparatus | Uridine-5'-Diphosphate-D-Galactose + Gal-Gal-Gal-Gal-Glc-Cer → H+ + Uridine Diphosphate + Gal-Gal-Gal-Gal-Gal-Glc-Cer | Golgi apparatus | - | B3GNT3 | -
Beta-1, 4 N-Acetylgalactosaminyltransferase | Galactosyl Glucosyl Ceramide + Uridine-5'-Diphosphate-N-Acetyl-D-Galactosamine → H+ + Uridine Diphosphate + Gibberellin A2 | Golgi apparatus | 2.4.1.92 | B4GALNT1 | 1601877, 8702839
Beta-1, 3-Galactosyltransferase 4 | Uridine-5'-Diphosphate-D-Galactose + Gibberellin A2 → H+ + Uridine Diphosphate + Gibberellin A1 | Golgi apparatus | 2.4.1.62 | B3GALT4 | -
CMP-N-Acetylneuraminate-Beta-Galactosamide-Alpha-2, 3-Sialyltransferase, Golgi Apparatus | Gibberellin A1 + Cytidine-5'-Monophosphate-N-Acetyl-Beta-Neuraminate → H+ + Cytidine 5'-Monophosphate + Gm1B | Golgi apparatus | 1.15.1.1 | ST3GAL2 | 9266697
Alpha-N-Acetylgalactosaminide Alpha-2, 6-Sialyltransferase 3 | Cytidine-5'-Monophosphate-N-Acetyl-Beta-Neuraminate + Gm1B → H+ + Cytidine 5'-Monophosphate + N-Acetylneuraminosyl-D-Galactosyl-N-Acetyl-D-Galactosaminyl-(N-Acetylneuraminosyl)-D-Galactosyl-D-Glucosylceramide Dianion | Golgi apparatus | - | ST6GALNAC3 or ST6GALNAC6 or ST6GALNAC5 | -
Alpha-N-Acetylgalactosaminide Alpha-2, 6-Sialyltransferase 2 | Cytidine-5'-Monophosphate-N-Acetyl-Beta-Neuraminate + N-Acetylneuraminosyl-D-Galactosyl-N-Acetyl-D-Galactosaminyl-(N-Acetylneuraminosyl)-D-Galactosyl-D-Glucosylceramide Dianion → H+ + Cytidine 5'-Monophosphate + Gt1Aalpha | Golgi apparatus | 2.4.99.7 | ST6GALNAC2 | -
Alpha-N-Acetylgalactosaminide Alpha-2, 6-Sialyltransferase 2 | Cytidine-5'-Monophosphate-N-Acetyl-Beta-Neuraminate + Gt1Aalpha → H+ + Cytidine 5'-Monophosphate + Gq1Balpha | Golgi apparatus | 2.4.99.7 | ST6GALNAC2 | -
Beta-Galactoside Alpha-2, 3-Sialyltransferase | Cytidine-5'-Monophosphate-N-Acetyl-Beta-Neuraminate + N-Acetylneuraminosyl-D-Galactosyl-N-Acetyl-D-Galactosaminyl-(N-Acetylneuraminosyl)-D-Galactosyl-D-Glucosylceramide Dianion → H+ + Cytidine 5'-Monophosphate + Gt1A | Golgi apparatus | 2.4.99.8 | ST8SIA5 | 9199191
Beta-Galactoside Alpha-2, 3-Sialyltransferase | Cytidine-5'-Monophosphate-N-Acetyl-Beta-Neuraminate + Gm1B → H+ + Cytidine 5'-Monophosphate + Gd1C | Golgi apparatus | 2.4.99.8 | ST8SIA5 | 9199191
Alpha-N-Acetylgalactosaminide Alpha-2, 6-Sialyltransferase 2 | Gibberellin A2 + Cytidine-5'-Monophosphate-N-Acetyl-Beta-Neuraminate → H+ + Gm2Alpha + Cytidine 5'-Monophosphate | Golgi apparatus | 2.4.99.7 | ST6GALNAC2 | -
UDP-GlcNac:Betagal Beta-1, 3-N-Acetylglucosaminyltransferase 3, Golgi Apparatus | Uridine-5'-Diphosphate-D-Galactose + Gm2Alpha → H+ + Uridine Diphosphate + Gm1Alpha | Golgi apparatus | - | B3GNT3 | -
Alpha-N-Acetylgalactosaminide Alpha-2, 6-Sialyltransferase 2 | Gm1Alpha + Cytidine-5'-Monophosphate-N-Acetyl-Beta-Neuraminate → H+ + Cytidine 5'-Monophosphate + Gd1Beta | Golgi apparatus | 2.4.99.7 | ST6GALNAC2 | -
Lactosylceramide Alpha-2, 3-Sialyltransferase, Golgi Apparatus | Galactosyl Glucosyl Ceramide + Cytidine-5'-Monophosphate-N-Acetyl-Beta-Neuraminate → H+ + Cytidine 5'-Monophosphate + Alpha-N-Acetylneuraminosyl-(2->3)-Beta-D-Galactosyl-(1->4)-Beta-D-Glucosylceramide | Golgi apparatus | 2.4.99.9 | ST3GAL5 | 9822625
Beta-1, 4 N-Acetylgalactosaminyltransferase | Uridine-5'-Diphosphate-N-Acetyl-D-Galactosamine + Alpha-N-Acetylneuraminosyl-(2->3)-Beta-D-Galactosyl-(1->4)-Beta-D-Glucosylceramide → H+ + Uridine Diphosphate + N-Acetyl-Beta-D-Galactosaminyl-(1->4)-[Alpha-N-Acetylneuraminosyl-(2->3)]-Beta-D-Galactosyl-Beta-D-Glucosyl-(1<->1)-Ceramide Anion | Golgi apparatus | 2.4.1.92 | B4GALNT1 | 1601877
Beta-1, 3-Galactosyltransferase 4 | Uridine-5'-Diphosphate-D-Galactose + N-Acetyl-Beta-D-Galactosaminyl-(1->4)-[Alpha-N-Acetylneuraminosyl-(2->3)]-Beta-D-Galactosyl-Beta-D-Glucosyl-(1<->1)-Ceramide Anion → H+ + Uridine Diphosphate + Ganglioside Gm1 | Golgi apparatus | 2.4.1.62 | B3GALT4 | -
CMP-N-Acetylneuraminate-Beta-Galactosamide-Alpha-2, 3-Sialyltransferase, Golgi Apparatus | Ganglioside Gm1 + Cytidine-5'-Monophosphate-N-Acetyl-Beta-Neuraminate → H+ + Cytidine 5'-Monophosphate + N-Acetylneuraminosyl-D-Galactosyl-N-Acetyl-D-Galactosaminyl-(N-Acetylneuraminosyl)-D-Galactosyl-D-Glucosylceramide Dianion | Golgi apparatus | 1.15.1.1 | ST3GAL2 | 9266697
Beta-Galactoside Alpha-2, 3-Sialyltransferase | Cytidine-5'-Monophosphate-N-Acetyl-Beta-Neuraminate + Alpha-N-Acetylneuraminosyl-(2->3)-Beta-D-Galactosyl-(1->4)-Beta-D-Glucosylceramide → H+ + Cytidine 5'-Monophosphate + Gd3 | Golgi apparatus | 2.4.99.8 | ST8SIA1 | 9199191
Beta-1, 4 N-Acetylgalactosaminyltransferase | Uridine-5'-Diphosphate-N-Acetyl-D-Galactosamine + Gd3 → H+ + Uridine Diphosphate + GalNac-Beta1->4(Neuac-Alpha2->8Neuac2->3)Gal-Beta1->4Glc-Beta1->1'Cer | Golgi apparatus | 2.4.1.92 | B4GALNT1 | 1601877
Beta-1, 3-Galactosyltransferase 4 | Uridine-5'-Diphosphate-D-Galactose + GalNac-Beta1->4(Neuac-Alpha2->8Neuac2->3)Gal-Beta1->4Glc-Beta1->1'Cer → H+ + Uridine Diphosphate + Gd1B | Golgi apparatus | 2.4.1.62 | B3GALT4 | -
CMP-N-Acetylneuraminate-Beta-Galactosamide-Alpha-2, 3-Sialyltransferase, Golgi Apparatus | Gd1B + Cytidine-5'-Monophosphate-N-Acetyl-Beta-Neuraminate → H+ + Cytidine 5'-Monophosphate + Gt1B | Golgi apparatus | 2.4.99.4 | ST3GAL2 | 9266697
Sialytransferase 7 ( (Alpha-N-Acetylneuraminyl 2, 3-Betagalactosyl-1, 3)-N-Acetyl Galactosaminide Alpha-2, 6-Sialytransferase) F | Cytidine-5'-Monophosphate-N-Acetyl-Beta-Neuraminate + Gt1B → H+ + Cytidine 5'-Monophosphate + Gq1Balpha | Golgi apparatus | - | ST6GALNAC6 | -
Beta-Galactoside Alpha-2, 3-Sialyltransferase | Cytidine-5'-Monophosphate-N-Acetyl-Beta-Neuraminate + Gt1B → H+ + Cytidine 5'-Monophosphate + Gq1B | Golgi apparatus | 2.4.99.8 | ST8SIA5 | 9199191
Ganglioside O-Acetylation | Acetyl Coenzyme A + Gd3 → CoA + 9-O-Acetylated Gd3 | Golgi apparatus | 1.1.1.21 | SLC33A1 | -
Beta-Galactoside Alpha-2, 3-Sialyltransferase | Cytidine-5'-Monophosphate-N-Acetyl-Beta-Neuraminate + Gd3 → H+ + Cytidine 5'-Monophosphate + Gt3 | Golgi apparatus | 2.4.99.8 | ST8SIA5 | 9199191
Beta-1, 4 N-Acetylgalactosaminyltransferase | Uridine-5'-Diphosphate-N-Acetyl-D-Galactosamine + Gt3 → H+ + Uridine Diphosphate + Gt2 | Golgi apparatus | 2.4.1.92 | B4GALNT1 | 1601877
Beta-1, 3-Galactosyltransferase 4 | Uridine-5'-Diphosphate-D-Galactose + Gt2 → H+ + Uridine Diphosphate + Gt1C | Golgi apparatus | 2.4.1.62 | B3GALT4 | -
Alpha-N-Acetylgalactosaminide Alpha-2, 6-Sialyltransferase 2 | Gt1C + Cytidine-5'-Monophosphate-N-Acetyl-Beta-Neuraminate → H+ + Cytidine 5'-Monophosphate + Gq1C | Golgi apparatus | 2.4.99.7 | ST6GALNAC2 | -
Alpha-N-Acetylgalactosaminide Alpha-2, 6-Sialyltransferase 2 | Cytidine-5'-Monophosphate-N-Acetyl-Beta-Neuraminate + Gq1C → H+ + Cytidine 5'-Monophosphate + Gp1C | Golgi apparatus | 2.4.99.7 | ST6GALNAC2 | -
Beta-Galactoside Alpha-2, 3-Sialyltransferase | Cytidine-5'-Monophosphate-N-Acetyl-Beta-Neuraminate + Gq1C → H+ + Cytidine 5'-Monophosphate + Gp1C Alpha | Golgi apparatus | 2.4.99.8 | ST8SIA5 | 9199191
Ganglioside O-Acetylation | Acetyl Coenzyme A + Gt3 → CoA + 9-O-Acetylated Gt3 | Golgi apparatus | - | SLC33A1 | -
Galactosylceramide Sulfotransferase | 3'-Phosphoadenylyl Sulfate + D-Galactosyl-N-Acylsphingosine → H+ + Adenosine 3,5-Bismonophosphate + Sulfatide Galactocerebroside | Golgi apparatus | 2.8.2.11 | GAL3ST1 | 9030544
Galactosylceramide Sulfotransferase | Digalactosylceramide + 3'-Phosphoadenylyl Sulfate → H+ + Digalactosylceramidesulfate + Adenosine 3,5-Bismonophosphate | Golgi apparatus | 2.8.2.11 | GAL3ST1 | 9030544
Ganglioside O-Acetylation | Acetyl Coenzyme A + Gd3 → CoA + 9-O-Acetylated Gd3 | cytosol | 2.4.1.41 | SLC33A1 | -
Ganglioside O-Acetylation | Acetyl Coenzyme A + Gt3 → CoA + 9-O-Acetylated Gt3 | cytosol | - | SLC33A1 | -
Galactosidase, Alpha | H2O + Digalactosylceramide → D-Galactosyl-N-Acylsphingosine + D-Galactose | lysosome | 3.2.1.22 | GLA | 11775551, 11828341, 15003450, 2836863
N-Acetylgalactosaminidase, Beta- | H+ + Beta-GalNac-Globoside + Uridine Diphosphate → Globoside + Uridine-5'-Diphosphate-N-Acetyl-D-Galactosamine | lysosome | 3.2.2.5 | - | -
N-Acetylgalactosaminidase, Alpha- | H+ + Alpha-GalNac-Globoside + Uridine Diphosphate → Globoside + Uridine-5'-Diphosphate-N-Acetyl-D-Galactosamine | lysosome | 3.2.1.49 | NAGA | 2174888, 2551294
Sphingoid Base-Phosphate Phosphatase (Sphinganine 1-Phosphatase), Endoplasmic Reticulum | H2O + (2S,3R)-2-Azaniumyl-3-Hydroxyoctadecyl Phosphate → Orthophosphate + Sphinganine | endoplasmic reticulum | 3.1.6.4 | SGPP1 | 12815058
Sphingoid Base-Phosphate Phosphatase (Sphinganine 1-Phosphatase), Endoplasmic Reticulum | H2O + Sphingosine 1-Phosphate → Orthophosphate + Sphingosine | endoplasmic reticulum | 3.1.6.4 | SGPP1 | 12815058
Serine C-Palmitoyltransferase | H+ + L-Serine + Palmitoyl Coenzyme A (N-C16:0 Coenzyme A) → CO2 + (2S)-1-Hydroxy-3-Oxooctadecan-2-Aminium + CoA | cytosol | 2.3.1.50 | SPTLC1 and SPTLC2 and SPTLC3 | -
3-Dehydrosphinganine Reductase | H+ + NADPH + (2S)-1-Hydroxy-3-Oxooctadecan-2-Aminium → NADP+ + Sphinganine | cytosol | 1.1.1.102 | KDSR | -
Dihydrosphingosine N-Acyltransferase | Sphinganine + R Total Coenzyme A → H+ + CoA + Dihydroceramide | cytosol | 4.1.1.33 | - | -
Dihydroceramide Desaturase | NADP+ + Dihydroceramide → H+ + NADPH + N-Acylsphingosine | cytosol | - | DEGS1 or DEGS1 or DEGS2 | 9188692
Ceramide Kinase | ATP + N-Acylsphingosine → H+ + ADP + Ceramide 1-Phosphate | cytosol | 2.7.1.138 | CERK or CERK | 11956206
Phosphatidate Phosphatase | H2O + Ceramide 1-Phosphate → Orthophosphate + N-Acylsphingosine | cytosol | 3.1.3.4 | PLPP1 or LPIN2 or PLPPR2 or PLPPR4 or PLPPR3 or LPIN3 or LPIN1 or PLPP2 or PLPP5 or PLPP3 or PLPP4 | 8403799
Sphingomyelin Synthase (Homo Sapiens) | Phosphatidylcholine + N-Acylsphingosine → Diglyceride + Sphingomyelin | cytosol | 3.2.1.18 | SGMS1 | 14685263
Sphingomyelin Deacylase | H2O + Sphingomyelin → R Total + Sphingosylphosphorylcholine | cytosol | - | - | 12069827
Sphingomyelinase | H2O + Sphingosylphosphorylcholine → H+ + Choline Phosphate + Sphingosine | cytosol | 3.2.1.18 | SMPD2 | 12069827, 9972865
S-Adenosyl-L-Methionine:Phosphodimethylethanolamine N-Methyltransferase | S-Adenosyl-L-Methionine + Phosphodimethylethanolamine ⇌ S-Adenosyl-L-Homocysteine + Choline Phosphate | cytosol | 2.1.1.103 | - | 2403362
S-Adenosyl-L-Methionine:Methylethanolamine Phosphate N-Methyltransferase | S-Adenosyl-L-Methionine + N-Methylethanolaminium Phosphate ⇌ 2 H+ + S-Adenosyl-L-Homocysteine + Phosphodimethylethanolamine | cytosol | 2.1.1.103 | - | 2403362
Sphingosine Kinase 2 | ATP + Sphingosine → H+ + ADP + Sphingosine 1-Phosphate | cytosol | 2.7.1.91 | SPHK2 or SPHK1 | 10751414
Sphinganine-1-Phosphate Palmitaldehyde-Lyase Sphingolipid Metabolism | Sphingosine 1-Phosphate → Ethanolamine Phosphate + Hexadecenal | cytosol | 4.1.2.27 | SGPL1 | 11018465, 2061324, 5432798
Hexadecanal:NADP+ Delta2-Oxidoreductase | H+ + NADPH + Hexadecenal → NADP+ + Hexadecanal | cytosol | 1.3.1.27 | - | -
Phosphatidate Phosphatase | H2O + Sphingosine 1-Phosphate → Orthophosphate + Sphingosine | cytosol | 3.1.3.4 | PLPP1 or LPIN2 or LPIN1 or LPIN3 or PLPP2 or PLPP3 | 9705349
Sphingomyelin Phosphodiesterase | H2O + Sphingomyelin → H+ + N-Acylsphingosine + Choline Phosphate | cytosol | 3.1.4.12 | SMPD3 or SMPD2 or SMPD4 or SMPD1 or ENPP7 | 10823942, 12885774, 37279
Ceramide Diffusion | N-Acylsphingosine [extracellular space] ⇌ N-Acylsphingosine [cytosol] | several | - | - | -
Sphingosine N-Acyltransferase | H+ + CoA + N-Acylsphingosine → Sphingosine + Acyl Coenzyme A-Ld-Sm-Pool | cytosol | 2.3.1.24 | CERS4 or CERS5 or CERS2 or CERS3 or CERS6 or CERS1 | 17713573, 1317856, 9655376
Sphingosine N-Acyltransferase | Sphinganine + Acyl Coenzyme A-Ld-Sm-Pool → H+ + CoA + Dihydroceramide | cytosol | 2.3.1.24 | CERS4 or CERS5 or CERS2 or CERS3 or CERS6 or CERS1 | 16793762, 16100120, 18165233, 1317856, 9655376
Dihydroceramide Desaturase | Dihydroceramide + FAD → N-Acylsphingosine + FADH2 | cytosol | - | DEGS1 or DEGS1 or DEGS2 | 9188692
Ceramide Glucosyltransferase | N-Acylsphingosine + Uridine-5'-Diphosphate-Glucose → H+ + Uridine Diphosphate + D-Glucosyl-N-Acylsphingosine | cytosol | 2.4.1.80 | UGCG | 10856719
Glucosylceramidase | H2O + D-Glucosyl-N-Acylsphingosine → D-Glucose + N-Acylsphingosine | cytosol | 3.2.1.45 | GBA1 or GBA1 or GBA1 or GBA1 or GBA1 | 15982918
RE2675 | Oxygen + H+ + NADH + Dihydroceramide → 2 H2O + NAD+ + N-Acylsphingosine | cytosol | - | - | 10722759, 10880336, 11937514, 8449895
Sphingolipid C-4 Hydroxylase (Des2) | Oxygen + H+ + NADPH + Dihydroceramide → H2O + NADP+ + Phytoceramide | cytosol | - | DEGS2 | -
Ceramidase | H2O + H+ + Dihydroceramide ⇌ Sphinganine + Fatty-Acid-Ld-Sm-Pool | cytosol | 3.5.1.23 | ACER3 or ASAH1 or ACER1 or ACER2 or ASAH2 | 12133002, 4475632, 5810070
Sphingolipid Long Chain Base Kinase (Sphinganine) | ATP + Sphinganine → H+ + ADP + (2S,3R)-2-Azaniumyl-3-Hydroxyoctadecyl Phosphate | cytosol | 2.7.1.91 | SPHK2 or SPHK1 | 10751414
3-Sn-Phosphatidate Phosphohydrolase Sphingolipid Metabolism | H2O + (2S,3R)-2-Azaniumyl-3-Hydroxyoctadecyl Phosphate → Orthophosphate + Sphinganine | cytosol | 3.1.3.4 | PLPP1 or SGPP1 or PLPP2 or PLPP3 or SGPP2 | 7575445
Sphingosine-1-Phosphate Lyase | H2O + Sphingosine 1-Phosphate → H+ + Ethanolamine Phosphate + Hexadecanoate (N-C16:0) | endoplasmic reticulum | 4.1.2.27 | SGPL1 | 11018465, 14570870
Sphingomyelin Phosphodiesterase 3, Neutral Membrane (Neutral Sphingomyelinase Ii) | H2O + Sphingomyelin → H+ + N-Acylsphingosine + Choline Phosphate | lysosome | 4.1.2.27 | SMPD3 or SMPD3 or SMPD1 | 10823942
Ceramide Glucosyltransferase | N-Acylsphingosine + Uridine-5'-Diphosphate-Glucose → H+ + D-Glucosyl-N-Acylsphingosine + Uridine Diphosphate | endoplasmic reticulum | 2.4.1.80 | UGCG | 8643456
HMR 0765 | D-Glucosyl-N-Acylsphingosine + Uridine-5'-Diphosphate-D-Galactose → H+ + Uridine Diphosphate + Galactosyl Glucosyl Ceramide | endoplasmic reticulum | 2.4.1.- | GLT8D1 or B4GALT7 or PIGV or PIGB or POMGNT1 or B4GALT1 or UGGT2 or GALNTL5 or GALNT7 or B4GALT2 or A4GNT or B4GALT6 or PIGZ or GLT8D2 or B4GALT4 or GCNT7 or STT3A or UGGT1 or B4GALNT3 or PIGM or OGT or GBGT1 or B3GNT7 or B4GALT5 or B4GALT3 or B3GALT2 or B3GALNT2 or POGLUT1 or STT3B or B4GALNT2 or MGAT5B or B3GNT2 or B3GALT1 or FUT9 or POFUT3 or QTGAL or B3GNT4 or B3GNT5 or B3GNT8 or B3GNT3 or FUT7 or B4GALNT4 or B3GALT5 or B3GLCT or ALG1L1P or FUT4 or POFUT4 or B3GNT6 or GLT6D1 or MGAT4D or GCNT2P1 or B3GNT9 or ALG1L2 | 10856719
Alkaline Ceramidase 1 (Acer1) Or Alkaline Ceramidase 3 (Acer3) | H2O + N-Acylsphingosine → Sphingosine + R Total | endoplasmic reticulum | - | ACER1 or ACER3 | -
Alkaline Ceramidase 2 (Acer2) Or Alkaline Ceramidase 3 (Acer3) | H2O + Dihydroceramide → R Total + Sphinganine | Golgi apparatus | - | ACER2 or ACER3 | -
Alkaline Ceramidase 3 (Acer3) Or Alkaline Ceramidase 2 (Acer2) | H2O + Phytoceramide → R Total + Phytosphingosine | Golgi apparatus | - | ACER3 or ACER2 | -
Alkaline Ceramidase 3 (Acer3) | H2O + Phytoceramide → R Total + Phytosphingosine | endoplasmic reticulum | - | ACER3 | -
Beta-Galactosidase, Lysosomal | H2O + Ganglioside Gm1 → D-Galactose + N-Acetyl-Beta-D-Galactosaminyl-(1->4)-[Alpha-N-Acetylneuraminosyl-(2->3)]-Beta-D-Galactosyl-Beta-D-Glucosyl-(1<->1)-Ceramide Anion | lysosome | - | (CTSA) and (GLB1) and (GALNS) and (NEU1) and (PSAP) or (CTSA) and (GLB1) and (GALNS) and (NEU1) and (GM2A) or (CTSA) and (GLB1) and (PSAP) or (CTSA) and (GLB1) and (GM2A) | -
Hexosaminidase A, Lysosomal | H2O + N-Acetyl-Beta-D-Galactosaminyl-(1->4)-[Alpha-N-Acetylneuraminosyl-(2->3)]-Beta-D-Galactosyl-Beta-D-Glucosyl-(1<->1)-Ceramide Anion → N-Acetyl-D-Galactosamine + Alpha-N-Acetylneuraminosyl-(2->3)-Beta-D-Galactosyl-(1->4)-Beta-D-Glucosylceramide | lysosome | - | HEXA and HEXB and GM2A | -
Sialidase, Lysosomal (Neu1) | H2O + Alpha-N-Acetylneuraminosyl-(2->3)-Beta-D-Galactosyl-(1->4)-Beta-D-Glucosylceramide → N-Acetylneuraminate + Galactosyl Glucosyl Ceramide | lysosome | - | GLB1 and NEU1 and CTSA and GALNS | -
Beta-Galactosidase | H2O + Galactosyl Glucosyl Ceramide → D-Galactose + D-Glucosyl-N-Acylsphingosine | lysosome | 3.2.1.23 | (CTSA and GLB1 and GALNS and NEU1) or (CTSA and GLB1) | 11550799, 1755850, 1794986, 1953646, 2111707, 3143362, 39554, 7213753, 7575473, 8985184, 9020182, 9054950
Glucosylceramidase | H2O + D-Glucosyl-N-Acylsphingosine → N-Acylsphingosine + D-Glucose | lysosome | 3.2.1.45 | GBA1 or GBA1 or GBA1 or GBA1 or GBA1 | 11933202, 12667141
Beta-Galactosidase, Lysosomal | H2O + Gibberellin A1 → D-Galactose + Gibberellin A2 | lysosome | - | (CTSA) and (GLB1) and (GALNS) and (NEU1) and (PSAP) or (CTSA) and (GLB1) and (GALNS) and (NEU1) and (GM2A) or (CTSA) and (GLB1) and (PSAP) or (CTSA) and (GLB1) and (GM2A) | -
Hexosaminidase A;Lysosomal Or Hexosaminidase B;Lysosomal | H2O + Gibberellin A2 → N-Acetyl-D-Galactosamine + Galactosyl Glucosyl Ceramide | lysosome | - | (HEXA and HEXB and GM2A) or (HEXB and GM2A) | -
Beta-Galactosidase, Lysosomal | H2O + Gd1B → D-Galactose + GalNac-Beta1->4(Neuac-Alpha2->8Neuac2->3)Gal-Beta1->4Glc-Beta1->1'Cer | lysosome | - | GLB1 | -
Hexosaminidase A, Lysosomal | H2O + GalNac-Beta1->4(Neuac-Alpha2->8Neuac2->3)Gal-Beta1->4Glc-Beta1->1'Cer → N-Acetyl-D-Galactosamine + Gd3 | lysosome | - | HEXA and HEXB | -
Alpha-Galactosidase, Lysosomal | H2O + Trihexosyl Ceramide → D-Galactose + Galactosyl Glucosyl Ceramide | lysosome | - | GLA and PSAP | -
Sialidase, Cytosol (Neu2) | H2O + N-Acetylneuraminosyl-D-Galactosyl-N-Acetyl-D-Galactosaminyl-(N-Acetylneuraminosyl)-D-Galactosyl-D-Glucosylceramide Dianion → N-Acetylneuraminate + Ganglioside Gm1 | cytosol | - | NEU2 | -
Sialidase, Cytosol (Neu2) | H2O + Ganglioside Gm1 → N-Acetylneuraminate + Gibberellin A1 | cytosol | - | NEU2 | -
Sialidase, Cytosol (Neu2) | H2O + Gt1B → N-Acetylneuraminate + Gd1B | cytosol | - | NEU2 | -
Sialidase, Cytosol (Neu2) | H2O + Gd1B → N-Acetylneuraminate + Ganglioside Gm1 | cytosol | - | NEU2 | -
Sialidase, Cytosol (Neu2) | H2O + N-Acetyl-Beta-D-Galactosaminyl-(1->4)-[Alpha-N-Acetylneuraminosyl-(2->3)]-Beta-D-Galactosyl-Beta-D-Glucosyl-(1<->1)-Ceramide Anion → N-Acetylneuraminate + Gibberellin A2 | cytosol | - | NEU2 | -
Sialidase, Plasma Membrane (Neu3) | H2O + Gd1C → N-Acetylneuraminate + Gm1B | extracellular space | - | - | -
Sialidase, Plasma Membrane (Neu3) | H2O + Gm1B → N-Acetylneuraminate + Gibberellin A1 | extracellular space | - | NEU3 | -
Sialidase, Plasma Membrane (Neu3) | H2O + N-Acetylneuraminosyl-D-Galactosyl-N-Acetyl-D-Galactosaminyl-(N-Acetylneuraminosyl)-D-Galactosyl-D-Glucosylceramide Dianion → N-Acetylneuraminate + Ganglioside Gm1 | extracellular space | - | NEU3 | -
Sialidase, Plasma Membrane (Neu3) | H2O + Gq1B → N-Acetylneuraminate + Gt1B | extracellular space | - | NEU3 | -
Sialidase, Plasma Membrane (Neu3) | H2O + Gt1B → N-Acetylneuraminate + Gd1B | extracellular space | - | NEU3 | -
Sialidase, Plasma Membrane (Neu3) | H2O + Gd1B → N-Acetylneuraminate + Ganglioside Gm1 | extracellular space | - | NEU3 | -
Sialidase, Plasma Membrane (Neu3) | H2O + GalNac-Beta1->4(Neuac-Alpha2->8Neuac2->3)Gal-Beta1->4Glc-Beta1->1'Cer → N-Acetylneuraminate + N-Acetyl-Beta-D-Galactosaminyl-(1->4)-[Alpha-N-Acetylneuraminosyl-(2->3)]-Beta-D-Galactosyl-Beta-D-Glucosyl-(1<->1)-Ceramide Anion | extracellular space | - | NEU3 | -
Hexosaminidase A, Plasma Membrane | H2O + N-Acetyl-Beta-D-Galactosaminyl-(1->4)-[Alpha-N-Acetylneuraminosyl-(2->3)]-Beta-D-Galactosyl-Beta-D-Glucosyl-(1<->1)-Ceramide Anion → N-Acetyl-D-Galactosamine + Alpha-N-Acetylneuraminosyl-(2->3)-Beta-D-Galactosyl-(1->4)-Beta-D-Glucosylceramide | extracellular space | - | HEXA and HEXB and GM2A | -
Sialidase, Plasma Membrane (Neu3) | H2O + Alpha-N-Acetylneuraminosyl-(2->3)-Beta-D-Galactosyl-(1->4)-Beta-D-Glucosylceramide → N-Acetylneuraminate + Galactosyl Glucosyl Ceramide | extracellular space | - | NEU3 | -
Beta-Galactosidase, Plasma Membrane | H2O + Galactosyl Glucosyl Ceramide → D-Galactose + D-Glucosyl-N-Acylsphingosine | extracellular space | - | GLB1 | -
Beta-Glucosidase, Plasma Membrane (Gba2) | H2O + D-Glucosyl-N-Acylsphingosine → D-Glucose + N-Acylsphingosine | extracellular space | - | GBA2 | -
Sphingomyelin Synthase 2 | Phosphatidylcholine + N-Acylsphingosine → Diglyceride + Sphingomyelin | extracellular space | - | SGMS2 | -
Alpha-N-Acetylneuraminate Alpha-2, 8-Sialyltransferase | Alpha-N-Acetylneuraminosyl-(2->3)-Beta-D-Galactosyl-(1->4)-Beta-D-Glucosylceramide + Cytidine-5'-Monophosphate-N-Acetyl-Beta-Neuraminate → H+ + Cytidine 5'-Monophosphate + Gd3 | extracellular space | - | ST8SIA4 | -
Sialidase, Plasma Membrane (Neu3) | H2O + Gd3 → N-Acetylneuraminate + Alpha-N-Acetylneuraminosyl-(2->3)-Beta-D-Galactosyl-(1->4)-Beta-D-Glucosylceramide | extracellular space | - | NEU3 | -
Sialidase, Nucleus (Neu3 Or Neu1) | H2O + N-Acetylneuraminosyl-D-Galactosyl-N-Acetyl-D-Galactosaminyl-(N-Acetylneuraminosyl)-D-Galactosyl-D-Glucosylceramide Dianion → N-Acetylneuraminate + Ganglioside Gm1 | nucleus | - | NEU3 or NEU1 | -
Sphingosine Kinase 1 | ATP + Phytosphingosine → H+ + ADP + Phytosphingosine-1-Phosphate | cytosol | - | SPHK1 | -
Sphingosine-1-Phosphate Lyase 1 (Phytosphingosine-1-Phosphate, Cytosol) | Phytosphingosine-1-Phosphate → Ethanolamine Phosphate + 2-Hydroxyhexadecanal | cytosol | - | - | -
Sphingosine Kinase 2 | ATP + Sphingosine → H+ + ADP + Sphingosine 1-Phosphate | nucleus | - | SPHK2 | -
Sphingosine Kinase 2 | ATP + Sphinganine → H+ + ADP + (2S,3R)-2-Azaniumyl-3-Hydroxyoctadecyl Phosphate | nucleus | - | SPHK2 | -
Ceramide Cholinephosphotransferase | N-Acylsphingosine + Cytidine-5'-Diphosphatecholine → H+ + Cytidine 5'-Monophosphate + Sphingomyelin | endoplasmic reticulum | 2.7.8.3 | - | 10856719, 13610834
Phosphatidate Phosphatase | H2O + Sphingosine 1-Phosphate → Orthophosphate + Sphingosine | extracellular space | 3.1.3.4 | PLPP1 | 9705349
Sphingomyelin Phosphodiesterase 3, Neutral Membrane (Neutral Sphingomyelinase Ii) | H2O + Sphingomyelin → H+ + N-Acylsphingosine + Choline Phosphate | Golgi apparatus | 4.1.2.27 | SMPD3 or SMPD3 or ENPP7 or SMPD4 | -
Sphingomyelin Synthase 1 Or Sphingomyelin Synthase 2 | N-Acylsphingosine + Phosphatidylcholine → Sphingomyelin + Diglyceride | Golgi apparatus | - | SGMS2 or SGMS1 | -
Sphingomyelin Synthase | N-Acylsphingosine + Phosphatidylcholine → Diglyceride + Sphingomyelin | nucleus | - | - | -
Neutral Sphingomyelinase | H2O + Sphingomyelin → H+ + N-Acylsphingosine + Choline Phosphate | nucleus | - | SMPD3 | -

Subsystem: Sphingolipid metabolism